Organism: Homo sapiens
Source: Surfaceome, functional category of intercellular communication
Parent category: transporter

Members (4):
1. SLC37A1, SLC37A2, SLC37A3, SLC37A4

Category: slc37